TLE3 (TLE family member 3, transcriptional corepressor)
Homo sapiens, TRRUST v2

Content: regulatory links found by sentence-based text mining and checked by hand

Repressed targets (1):
- RUNX1 (RUNX family transcription factor 1): PMID 19403666
